platelet-activating factor acetylhydrolase IB subunit alpha
KEGG ortholog K16794
Symbol: PAFAH1B1, LIS1

Reactions catalysed:
* 2-Acetyl-1-alkyl-sn-glycero-3-phosphocholine + H2O <=> 1-Organyl-2-lyso-sn-glycero-3-phosphocholine + Acetate (R04452)

Pathways:
* Ether lipid metabolism (map00565)
* Metabolic pathways (map01100)

Diseases:
* Lissencephaly (H00268)

Functional classification:
* KEGG Orthology (KO) > Brite Hierarchies > Protein families: genetic information processing > Chromosome and associated proteins
* KEGG Orthology (KO) > Brite Hierarchies > Protein families: signaling and cellular processes > Exosome
* Chromosome and associated proteins > Eukaryotic type > Centrosome formation proteins > Spindle formation proteins
* Exosome > Exosomal proteins > Exosomal proteins of haemopoietic cells  (B-cell, T-cell, DC-cell, reticulocyte, and mast cell)

Genes in model organisms:
* Homo sapiens (human): PAFAH1B1
* Mus musculus (house mouse): Pafah1b1
* Drosophila melanogaster (fruit fly): Lis-1
* Caenorhabditis elegans (nematode): lis-1
* Saccharomyces cerevisiae (budding yeast): PAC1
* Rattus norvegicus (rat): Pafah1b1
* Danio rerio (zebrafish): pafah1b1a, pafah1b1b

References:
* Coquelle FM et al. LIS1, CLIP-170's key to the dynein/dynactin pathway. Mol Cell Biol 22:3089-102 (2002) doi:10.1128/MCB.22.9.3089-3102.2002
* Liu Z et al. Lis1, the Drosophila homolog of a human lissencephaly disease gene, is required for germline cell division and oocyte differentiation. Development 126:4477-88 (1999)
